diethylamine N-oxide (cpd35081) in ModelSEED biochemistry

formula C4H11NO, charge 0, mass 89.137; SMILES CCN(O)CC; InChIKey FVCOIAYSJZGECG-UHFFFAOYSA-N

MetaCyc CPD-14565

Formed in:
- NADPH + O2 + diethylamine => H2O + NADP + diethylamine N-oxide (rxn44424)
Consumed in:
- H+ + diethylamine N-oxide => Acetaldehyde + Ethylamine (rxn41100)